TFCP2 (transcription factor CP2)
Signalling relations curated in SPIKE. Organism: Homo sapiens.

Interacts with: COIL (IP) [PMID 16713569]; PXN (IP) [PMID 16713569]; APBB1 (IP) [PMID 16713569]; MAP1LC3C [PMID 20562859]; CASP8 (IP) [PMID 16169070, 16713569]; RNF2 (IP) [PMID 16713569]